Global map of central metabolic pathways in C
Engineering Corynebacterium glutamicum to produce the biogasoline isopentenol from plant biomass hydrolysates. Yusuke Sasaki, et al. Biotechnol Biofuels. 2019;12:41. PMC6391826, F1

Global map of central metabolic pathways in C. glutamicum ATCC 13032 and the heterologous mevalonate-based pathway for isopentenol production. The mevalonate-based isopentenol biosynthesis pathway was described in []. Broken lines show intermediate pathways omitted in glycolysis and the tricarboxylic acid cycle. The disrupted pathways in this work are shown in grey and indicated with a red “X”. Relevant reactions are represented by the genes encoding their corresponding enzymes. Reactions involved in isopentenol biosynthesis are displayed with red arrows. Abbreviations: atoB, acetyl-CoA acetyltransferase; HMGS, hydroxymethylglutaryl-CoA synthase; HMGR, 3-hydroxy-3-methylglutaryl-CoA reductase; MK, mevalonate kinase; PMD, phosphomevalonate decarboxylase; MEP, methylerythritol-4-phosphate; MVA, mevalonate; G6P, glucose-6-phosphate; F6P, fructose-6-phosphate; DAH, dihydroxyacetone phosphate; G3P, glyceraldehyde-3-phosphate; PEP, phosphoenolpyruvic acid; HMG-CoA, 3-hydroxy-3-methyl-glutaryl-coenzyme A; HS-CoA, coenzyme A; Pi, inorganic phosphate
